ELK3 (Homo sapiens): relations recorded in Comparative Toxicogenomics Database
This database curates links between chemicals and genes. Its gene-to-gene pairs are inferred by rule, often only because both genes are linked to the same chemical, so the cited papers may not show a direct effect.

ELK3 has its expression controlled by NOG [PMID 27188386]; TGFB1 [PMID 30165855].
ELK3 has its state changed by AQP7 [PMID 11972053, 32406909]; AQP9 [PMID 11972053, 19341753, 32406909]; AS3MT [PMID 28537708, 32406909]; CTSL [PMID 23968587, 32406909]; GSTO1 [PMID 16930657, 32406909]; PNP [PMID 12928150, 19248796, 32406909]; SLCO1B1 [PMID 16479312, 32406909].
ELK3 is affected by 17beta-estradiol [PMID 19619570, 30165855]; 2,3,7,8-tetrachlorodibenzodioxine [PMID 19619570, 24058054]; 2-palmitoylglycerol [PMID 37199045]; FR900359 [PMID 37730182]; N(alpha)-methyl-L-tryptophan [PMID 31054353]; N-methyl-N'-nitro-N-nitrosoguanidine [PMID 12634122]; S-(1,2-dichlorovinyl)-L-cysteine [PMID 35811015]; Silver [PMID 26014281]; Vincristine [PMID 23649840]; aflatoxin B1 [PMID 22100608]; all-trans-retinoic acid [PMID 21934132, 23724009, 33167477]; arsenite(3-) [PMID 32406909]; benzo[a]pyrene [PMID 19770486, 20064835, 21569818, 22228805, 27901495, 32234424 and 1 more]; cobalt dichloride [PMID 19320972]; copper(II) sulfate [PMID 19549813]; coumestrol [PMID 19167446]; diazinon [PMID 22964155]; dorsomorphin [PMID 27188386]; doxorubicin [PMID 29803840]; entinostat [PMID 26272509, 27188386]; formaldehyde [PMID 23649840]; hydralazine [PMID 17183730]; lipopolysaccharide [PMID 35811015]; mercury dibromide [PMID 26272509, 27188386]; methylarsonous acid [PMID 24625837].
ELK3 is affected by methylmercury chloride [PMID 23179753, 26272509, 27188386, 28001369]; methylparaben [PMID 31745603]; panobinostat [PMID 26272509, 27188386]; paracetamol [PMID 21420995, 33387578]; phenylmercury acetate [PMID 26272509, 27188386]; rotenone [PMID 29955902, 32937126]; sodium arsenite [PMID 12760830, 20886546, 28589171]; sunitinib [PMID 31533062]; trichostatin A [PMID 24935251, 26272509, 27188386]; tris(2-butoxyethyl) phosphate [PMID 29024780]; valproic acid [PMID 17183730, 23179753, 24383497, 24935251, 26272509, 27188386 and 1 more]; vorinostat [PMID 26272509, 27188386].
ELK3 is in a complex with G3BP1.